Curated chemical-gene interactions, Comparative Toxicogenomics Database
Organism: Homo sapiens

The compound results in increased expression of protein:
- BAK1, BAX, BBC3, BCL2, BCL2L11, BID, BIK, BNIP3, MCL1, PMAIP1 (PMID 18266926)
- NFE2L2 (PMID 21402726)
- S100P (PMID 32194361)

The compound results in increased expression of mRNA:
- BAK1, BCL2, BCL2A1, BCL2L1, BIK, BNIP3, BNIP3L, PMAIP1 (PMID 18266926)
- S100P (PMID 32194361)

The compound results in decreased activity of protein:
- HDAC3, HDAC6, SIRT1, SIRT2, SIRT3 (PMID 21251949)
- DIO1 (PMID 29228274)
- HSD11B2 (PMID 22796344)
- PARK7 (PMID 36842454)

The compound results in decreased expression of mRNA:
- ARG1, CYP1A1, CYP7A1, G6PC1 (PMID 32194361)

The compound results in increased activity of protein:
- CASP3, CASP7, CASP8, CASP9 (PMID 22824503)

The compound affects the activity of protein:
- PTPN4, PTPN9 (PMID 23611293)

The compound results in decreased expression of protein:
- CYP2C19 (PMID 32194361)

Interactions in context:
- [the compound co-treated with mancozeb co-treated with iprodione co-treated with enilconazole co-treated with Chlorpyrifos co-treated with Diazinon co-treated with Dimethoate] results in decreased expression of ALDH2 mRNA (PMID 34830855)
- [the compound co-treated with mancozeb co-treated with iprodione co-treated with enilconazole co-treated with Chlorpyrifos co-treated with Diazinon co-treated with Dimethoate] results in decreased expression of and results in decreased activity of ALDH2 protein (PMID 34830855)
- BAK1 protein affects the susceptibility to the compound (PMID 18266926)
- the compound inhibits the reaction [BAK1 protein affects the susceptibility to Paraquat] (PMID 18266926)
- [Paraquat co-treated with the compound] results in increased expression of BAK1 protein (PMID 18266926)
- Paraquat inhibits the reaction [BAK1 protein affects the susceptibility to the compound] (PMID 18266926)
- BAX protein affects the susceptibility to [Paraquat co-treated with the compound] (PMID 18266926)
- [Paraquat co-treated with the compound] results in increased expression of BAX protein (PMID 18266926)
- 3-(4-(morpholin-4-yl)-7H-pyrrolo(2,3-d)pyrimidin-5-yl)benzonitrile inhibits the reaction [[Paraquat co-treated with the compound] results in increased expression of BBC3 protein] (PMID 34897981)
- [Paraquat co-treated with the compound] results in increased expression of BBC3 protein (PMID 34897981)
- Plant Extracts inhibits the reaction [[Paraquat co-treated with the compound] results in increased expression of BBC3 protein] (PMID 34897981)
- [Paraquat co-treated with the compound] results in increased expression of BCL2A1 protein (PMID 18266926)
- [Paraquat co-treated with the compound] results in increased expression of BCL2L11 protein (PMID 18266926)
- [the compound co-treated with Paraquat] results in increased expression of BID protein (PMID 18266926)
- [Paraquat co-treated with the compound] results in increased expression of BIK protein (PMID 18266926)
- 3-(4-(morpholin-4-yl)-7H-pyrrolo(2,3-d)pyrimidin-5-yl)benzonitrile inhibits the reaction [[Paraquat co-treated with the compound] results in increased expression of CASP3 protein modified form] (PMID 34897981)
- Acetylcysteine inhibits the reaction [[Paraquat co-treated with the compound] results in increased expression of CASP3 protein modified form] (PMID 34897981)
- [Paraquat co-treated with the compound] results in increased expression of CASP3 protein modified form (PMID 34897981)
- Plant Extracts inhibits the reaction [[Paraquat co-treated with the compound] results in increased expression of CASP3 protein modified form] (PMID 34897981)
- acetovanillone inhibits the reaction [[Paraquat co-treated with the compound] results in increased expression of CYBB mRNA] (PMID 30797899)
- diphenyleneiodonium inhibits the reaction [[Paraquat co-treated with the compound] results in increased expression of CYBB mRNA] (PMID 30797899)
- [Paraquat co-treated with the compound] results in increased expression of CYBB mRNA (PMID 30797899)
- [the compound results in increased expression of NFE2L2 protein] which results in increased expression of GCLC mRNA (PMID 21402726)
- [Paraquat co-treated with the compound] results in decreased expression of GPX4 protein (PMID 30797899)
- [the compound co-treated with mancozeb co-treated with iprodione co-treated with enilconazole co-treated with Chlorpyrifos co-treated with Diazinon co-treated with Dimethoate] results in increased expression of H2AX protein (PMID 34830855)
- 3-(4-(morpholin-4-yl)-7H-pyrrolo(2,3-d)pyrimidin-5-yl)benzonitrile inhibits the reaction [[Paraquat co-treated with the compound] results in increased phosphorylation of LRRK2 protein] (PMID 34897981)
- Acetylcysteine inhibits the reaction [[Paraquat co-treated with the compound] results in increased phosphorylation of LRRK2 protein] (PMID 34897981)
- [Paraquat co-treated with the compound] results in increased phosphorylation of LRRK2 protein (PMID 34897981)
- Plant Extracts inhibits the reaction [[Paraquat co-treated with the compound] results in increased phosphorylation of LRRK2 protein] (PMID 34897981)
- [Paraquat co-treated with the compound] results in increased expression of MCL1 protein (PMID 18266926)
- [the compound promotes the reaction [SNCA gene mutant form results in increased susceptibility to Paraquat]] which results in increased metabolism of MEF2C protein (PMID 24290359)
- [Paraquat promotes the reaction [SNCA gene mutant form results in increased susceptibility to the compound]] which results in increased metabolism of MEF2C protein (PMID 24290359)
- [the compound results in increased expression of NFE2L2 protein] which results in increased expression of NQO1 mRNA (PMID 21402726)
- [the compound results in increased expression of NFE2L2 protein] which results in increased expression of PRDX1 mRNA (PMID 21402726)
- [the compound results in increased expression of NFE2L2 protein] which results in increased expression of TXN1 mRNA (PMID 21402726)
- [the compound results in increased expression of NFE2L2 protein] which results in increased expression of TXNRD1 mRNA (PMID 21402726)
- acetovanillone inhibits the reaction [[Paraquat co-treated with the compound] results in increased expression of NOX1 mRNA] (PMID 30797899)
- diphenyleneiodonium inhibits the reaction [[Paraquat co-treated with the compound] results in increased expression of NOX1 mRNA] (PMID 30797899)
- [Paraquat co-treated with the compound] results in increased expression of NOX1 mRNA (PMID 30797899)
- 3-(4-(morpholin-4-yl)-7H-pyrrolo(2,3-d)pyrimidin-5-yl)benzonitrile inhibits the reaction [[Paraquat co-treated with the compound] results in increased oxidation of PARK7 protein] (PMID 34897981)
- Acetylcysteine inhibits the reaction [[Paraquat co-treated with the compound] results in increased oxidation of PARK7 protein] (PMID 34897981)
- the compound results in decreased activity of and results in increased oxidation of PARK7 protein (PMID 36842454)
- [Paraquat co-treated with the compound] results in increased oxidation of PARK7 protein (PMID 34897981)
- Plant Extracts inhibits the reaction [[Paraquat co-treated with the compound] results in increased oxidation of PARK7 protein] (PMID 34897981)
- the compound inhibits the reaction [Paraquat results in decreased expression of PSMB1 mRNA] (PMID 26498265)
- [Paraquat co-treated with the compound] results in decreased expression of PSMC4 mRNA (PMID 26498265)
- SLC6A3 gene polymorphism affects the susceptibility to the compound (PMID 19590691)
- the compound promotes the reaction [Paraquat results in increased expression of SNCA protein] (PMID 26498265)
- the compound promotes the reaction [SNCA gene mutant form results in increased susceptibility to Paraquat] (PMID 24290359)
- [the compound promotes the reaction [SNCA gene mutant form results in increased susceptibility to Paraquat]] which results in increased abundance of Nitric Oxide (PMID 24290359)
- Paraquat promotes the reaction [SNCA gene mutant form results in increased susceptibility to the compound] (PMID 24290359)
- [Paraquat promotes the reaction [SNCA gene mutant form results in increased susceptibility to the compound]] which results in increased abundance of Nitric Oxide (PMID 24290359)
- SNCA gene mutant form results in increased susceptibility to the compound (PMID 24290359)
- SNCA protein mutant form results in increased susceptibility to [Paraquat co-treated with the compound] (PMID 27324791)
- SNCA protein results in increased susceptibility to [the compound co-treated with Paraquat] (PMID 23017109)
- the compound results in decreased activity of and results in decreased ubiquitination of UBA1 protein (PMID 25714994)

Effects on cell and tissue processes:
- [the compound co-treated with mancozeb co-treated with iprodione co-treated with enilconazole co-treated with Chlorpyrifos co-treated with Diazinon co-treated with Dimethoate] affects acetaldehyde metabolic process, in Bone Marrow, Mesenchymal Stem Cells, Cells, Cultured (PMID 34830855)
- [[the compound co-treated with mancozeb co-treated with iprodione co-treated with enilconazole co-treated with Chlorpyrifos co-treated with Diazinon co-treated with Dimethoate] affects acetaldehyde metabolic process] which results in increased abundance of Acetaldehyde, in Bone Marrow, Mesenchymal Stem Cells, Cells, Cultured (PMID 34830855)
- the compound affects aerobic respiration, in Cell Line, Tumor, Mitochondria (PMID 29767788)
- the compound results in increased apoptotic nuclear changes, in Mesenchymal Stem Cells, Neurons (PMID 34897981)
- [Paraquat co-treated with the compound] results in increased apoptotic nuclear changes, in Mesenchymal Stem Cells, Neurons (PMID 34897981)
- Plant Extracts inhibits the reaction [[Paraquat co-treated with the compound] results in increased apoptotic nuclear changes], in Mesenchymal Stem Cells, Neurons (PMID 34897981)
- Isoxazoles inhibits the reaction [[the compound promotes the reaction [SNCA gene mutant form results in increased susceptibility to Paraquat]] which results in increased apoptotic process], in Dopaminergic Neurons, Cells, Cultured (PMID 24290359)
- Isoxazoles inhibits the reaction [[Paraquat promotes the reaction [SNCA gene mutant form results in increased susceptibility to the compound]] which results in increased apoptotic process], in Dopaminergic Neurons, Cells, Cultured (PMID 24290359)
- [the compound promotes the reaction [SNCA gene mutant form results in increased susceptibility to Paraquat]] which results in increased apoptotic process, in Dopaminergic Neurons, Cells, Cultured (PMID 24290359)
- [Paraquat co-treated with the compound co-treated with PRKN protein] results in increased apoptotic process, in Neurons, Cell Line, Tumor (PMID 23985028)
- [Paraquat co-treated with the compound] results in increased apoptotic process, in Neurons, Cell Line, Tumor (PMID 23985028)
- [Paraquat promotes the reaction [SNCA gene mutant form results in increased susceptibility to the compound]] which results in increased apoptotic process, in Dopaminergic Neurons, Cells, Cultured (PMID 24290359)
- TP53 mutant form inhibits the reaction [[Paraquat co-treated with the compound co-treated with PRKN protein] results in increased apoptotic process], in Neurons, Cell Line, Tumor (PMID 23985028)
- the compound results in decreased canonical glycolysis, in Cell Line, Tumor, Mitochondria (PMID 29767788)
- acetovanillone inhibits the reaction [[Paraquat co-treated with the compound] results in decreased cell growth], in Dopaminergic Neurons, Cell Line, Tumor (PMID 30797899)
- Deferoxamine inhibits the reaction [[Paraquat co-treated with the compound] results in decreased cell growth], in Dopaminergic Neurons, Cell Line, Tumor (PMID 30797899)
- ferrostatin-1 inhibits the reaction [Hydrogen Peroxide promotes the reaction [[Paraquat co-treated with the compound] results in decreased cell growth]], in Dopaminergic Neurons, Cell Line, Tumor (PMID 30797899)
- ferrostatin-1 inhibits the reaction [[Paraquat co-treated with the compound] results in decreased cell growth], in Dopaminergic Neurons, Cell Line, Tumor (PMID 30797899)
- ferrostatin-1 inhibits the reaction [Tetradecanoylphorbol Acetate promotes the reaction [[Paraquat co-treated with the compound] results in decreased cell growth]], in Dopaminergic Neurons, Cell Line, Tumor (PMID 30797899)
- ferrous chloride inhibits the reaction [acetovanillone inhibits the reaction [[Paraquat co-treated with the compound] results in decreased cell growth]], in Dopaminergic Neurons, Cell Line, Tumor (PMID 30797899)
- ferrous chloride promotes the reaction [[Paraquat co-treated with the compound] results in decreased cell growth], in Dopaminergic Neurons, Cell Line, Tumor (PMID 30797899)
- Hydrogen Peroxide promotes the reaction [[Paraquat co-treated with the compound] results in decreased cell growth], in Dopaminergic Neurons, Cell Line, Tumor (PMID 30797899)
- liproxstatin-1 inhibits the reaction [[Paraquat co-treated with the compound] results in decreased cell growth], in Dopaminergic Neurons, Cell Line, Tumor (PMID 30797899)
- [Paraquat co-treated with the compound] results in decreased cell growth, in Dopaminergic Neurons, Cell Line, Tumor (PMID 30797899)
- setanaxib inhibits the reaction [[Paraquat co-treated with the compound] results in decreased cell growth], in Dopaminergic Neurons, Cell Line, Tumor (PMID 30797899)
- Tetradecanoylphorbol Acetate promotes the reaction [[Paraquat co-treated with the compound] results in decreased cell growth], in Dopaminergic Neurons, Cell Line, Tumor (PMID 30797899)
- [the compound co-treated with mancozeb co-treated with iprodione co-treated with enilconazole co-treated with Chlorpyrifos co-treated with Diazinon co-treated with Dimethoate] results in decreased cell population proliferation, in Bone Marrow, Mesenchymal Stem Cells, Cells, Cultured (PMID 34830855)
- the compound results in increased cellular response to DNA damage stimulus, in Hep G2 Cells (PMID 19591892)
- [the compound co-treated with mancozeb co-treated with iprodione co-treated with enilconazole co-treated with Chlorpyrifos co-treated with Diazinon co-treated with Dimethoate] results in increased cellular senescence, in Bone Marrow, Mesenchymal Stem Cells, Cells, Cultured (PMID 34830855)
- [the compound co-treated with mancozeb co-treated with iprodione co-treated with enilconazole co-treated with Chlorpyrifos co-treated with Diazinon co-treated with Dimethoate] results in increased DNA catabolic process, endonucleolytic, in Bone Marrow, Mesenchymal Stem Cells, Cells, Cultured (PMID 34830855)
- [[the compound co-treated with mancozeb co-treated with iprodione co-treated with enilconazole co-treated with Chlorpyrifos co-treated with Diazinon co-treated with Dimethoate] results in increased DNA catabolic process, endonucleolytic] which results in increased expression of H2AX protein, in Bone Marrow, Mesenchymal Stem Cells, Cells, Cultured (PMID 34830855)
- Deferoxamine inhibits the reaction [[Paraquat co-treated with the compound] results in increased ferroptosis], in Dopaminergic Neurons, Cell Line, Tumor (PMID 30797899)
- ferrostatin-1 inhibits the reaction [Hydrogen Peroxide promotes the reaction [[Paraquat co-treated with the compound] results in increased ferroptosis]], in Dopaminergic Neurons, Cell Line, Tumor (PMID 30797899)
- ferrostatin-1 inhibits the reaction [[Paraquat co-treated with the compound] results in increased ferroptosis], in Dopaminergic Neurons, Cell Line, Tumor (PMID 30797899)
- ferrostatin-1 inhibits the reaction [Tetradecanoylphorbol Acetate promotes the reaction [[Paraquat co-treated with the compound] results in increased ferroptosis]], in Dopaminergic Neurons, Cell Line, Tumor (PMID 30797899)
- ferrous chloride promotes the reaction [[Paraquat co-treated with the compound] results in increased ferroptosis], in Dopaminergic Neurons, Cell Line, Tumor (PMID 30797899)
- Hydrogen Peroxide promotes the reaction [[Paraquat co-treated with the compound] results in increased ferroptosis], in Dopaminergic Neurons, Cell Line, Tumor (PMID 30797899)
- liproxstatin-1 inhibits the reaction [[Paraquat co-treated with the compound] results in increased ferroptosis], in Dopaminergic Neurons, Cell Line, Tumor (PMID 30797899)
- [Paraquat co-treated with the compound] results in increased ferroptosis, in Dopaminergic Neurons, Cell Line, Tumor (PMID 30797899)
- Tetradecanoylphorbol Acetate promotes the reaction [[Paraquat co-treated with the compound] results in increased ferroptosis], in Dopaminergic Neurons, Cell Line, Tumor (PMID 30797899)
- acetovanillone inhibits the reaction [[Paraquat co-treated with the compound] results in decreased glutathione biosynthetic process], in Dopaminergic Neurons, Cell Line, Tumor (PMID 30797899)
- diphenyleneiodonium inhibits the reaction [[Paraquat co-treated with the compound] results in decreased glutathione biosynthetic process], in Dopaminergic Neurons, Cell Line, Tumor (PMID 30797899)
- [Paraquat co-treated with the compound] results in decreased glutathione biosynthetic process, in Dopaminergic Neurons, Cell Line, Tumor (PMID 30797899)
- [Paraquat co-treated with the compound] results in increased lactate dehydrogenase activity, in Dopaminergic Neurons, Cell Line, Tumor, Extracellular Space (PMID 30797899)
- acetovanillone inhibits the reaction [[Paraquat co-treated with the compound] results in increased lipid catabolic process], in Dopaminergic Neurons, Cell Line, Tumor (PMID 30797899)
- diphenyleneiodonium inhibits the reaction [[Paraquat co-treated with the compound] results in increased lipid catabolic process], in Dopaminergic Neurons, Cell Line, Tumor (PMID 30797899)
- [Paraquat co-treated with the compound] results in increased lipid catabolic process, in Dopaminergic Neurons, Cell Line, Tumor (PMID 30797899)
- the compound affects menstrual cycle, in Genitalia, Female (PMID 15583372)
- the compound results in increased negative regulation of glycolytic process, in Cell Line, Tumor, Mitochondria (PMID 29767788)
- the compound results in increased negative regulation of mitochondrial membrane potential, in Mesenchymal Stem Cells, Neurons (PMID 34897981)
- [Paraquat co-treated with the compound] results in increased negative regulation of mitochondrial membrane potential, in Mesenchymal Stem Cells, Neurons (PMID 34897981)
- Plant Extracts inhibits the reaction [[Paraquat co-treated with the compound] results in increased negative regulation of mitochondrial membrane potential], in Mesenchymal Stem Cells, Neurons (PMID 34897981)
- the compound results in increased positive regulation of cell death, in Neural Stem Cells, Cell Line, Tumor (PMID 26498265)
- 3-(4-(morpholin-4-yl)-7H-pyrrolo(2,3-d)pyrimidin-5-yl)benzonitrile inhibits the reaction [[Paraquat co-treated with the compound] inhibits the reaction [Dopamine results in increased positive regulation of cytosolic calcium ion concentration]], in Mesenchymal Stem Cells, Neurons (PMID 34897981)
- [Paraquat co-treated with the compound] inhibits the reaction [Dopamine results in increased positive regulation of cytosolic calcium ion concentration], in Mesenchymal Stem Cells, Neurons (PMID 34897981)
- Plant Extracts inhibits the reaction [[Paraquat co-treated with the compound] inhibits the reaction [Dopamine results in increased positive regulation of cytosolic calcium ion concentration]], in Mesenchymal Stem Cells, Neurons (PMID 34897981)
- the compound results in increased positive regulation of reactive oxygen species biosynthetic process, in Mesenchymal Stem Cells, Neurons (PMID 34897981)
- [Paraquat co-treated with the compound] results in increased positive regulation of reactive oxygen species biosynthetic process, in Mesenchymal Stem Cells, Neurons (PMID 34897981)
- Plant Extracts inhibits the reaction [[Paraquat co-treated with the compound] results in increased positive regulation of reactive oxygen species biosynthetic process], in Mesenchymal Stem Cells, Neurons (PMID 34897981)
- the compound affects the reaction [Paraquat results in increased release of cytochrome c from mitochondria], in Neurons, Cell Line, Tumor (PMID 18266926)
- the compound results in increased release of cytochrome c from mitochondria, in Neurons, Cell Line, Tumor (PMID 18266926)
- Paraquat affects the reaction [the compound results in increased release of cytochrome c from mitochondria], in Neurons, Cell Line, Tumor (PMID 18266926)
- acetovanillone inhibits the reaction [[Paraquat co-treated with the compound] results in increased superoxide anion generation], in Dopaminergic Neurons, Cell Line, Tumor (PMID 30797899)
- diphenyleneiodonium inhibits the reaction [[Paraquat co-treated with the compound] results in increased superoxide anion generation], in Dopaminergic Neurons, Cell Line, Tumor (PMID 30797899)
- [Paraquat co-treated with the compound] results in increased superoxide anion generation, in Dopaminergic Neurons, Cell Line, Tumor (PMID 30797899)

Compound: Maneb (MeSH D008344)
